Biosynthesis of dendrothelin A in Dendrothele bispora CBS 962.96

Organism: Dendrothele bispora CBS 962.96 (NCBI taxon 1314807)
Biosynthetic class: ribosomal, RiPP
Locus: ML179655.1, positions 8358-47015. Evidence linking the locus to the compound: Heterologous expression
Annotation: completeness unknown, quality questionable.

Compounds
- dendrothelin A: SMILES CC[C@H](C)[C@@H]1NC(=O)[C@@H](C(C)C)N(C)C(=O)[C@H](CC2=C[NH]C3=CC=CC=C23)NC(=O)CN(C)C(=O)[C@H]([C@@H](C)CC)N(C)C(=O)[C@@H](C(C)C)NC(=O)CNC(=O)[C@@H](C(C)C)N(C)C(=O)[C@H]([C@@H](C)CC)N(C)C(=O)CN(C)C(=O)[C@H]([C@@H](C)O)N(C)C(=O)[C@@H](C(C)C)N(C)C1=O; database ids npatlas:NPA033153

Genes, in cluster order
- K435DRAFT_871160 (THU83547.1): hypothetical protein
- K435DRAFT_971507 (THU83548.1): hypothetical protein
- K435DRAFT_784133 (THU83549.1): hypothetical protein
- K435DRAFT_425274 (THU83550.1): hypothetical protein
- K435DRAFT_425234 (THU83551.1): hypothetical protein
- K435DRAFT_784134 (THU83552.1): hypothetical protein
- K435DRAFT_871165 (THU83553.1): hypothetical protein. predicted role: biosynthetic, additional; domains Peptidase_S9
- K435DRAFT_971512 (THU83554.1): cytochrome P450. predicted role: biosynthetic, additional; domains p450
- K435DRAFT_733899 (THU83555.1): hypothetical protein
- K435DRAFT_765759 (THU83556.1): tetrapyrrole methylase. predicted role: biosynthetic, additional; domains TP_methylase
- K435DRAFT_425347 (THU83557.1): hypothetical protein
- K435DRAFT_822935 (THU83558.1): cytochrome P450. predicted role: biosynthetic, additional; domains p450
- K435DRAFT_784138 (THU83559.1): hypothetical protein
- K435DRAFT_971516 (THU83560.1): hypothetical protein
- K435DRAFT_971517 (THU83561.1): cytochrome P450. predicted role: biosynthetic, additional; domains p450
- K435DRAFT_843994 (THU83562.1): cytochrome P450. predicted role: biosynthetic, additional; domains p450
- K435DRAFT_765773 (THU83563.1): arylalcohol dehydrogenase. predicted role: biosynthetic, additional

References: PMID 33574430, doi:10.1038/s41598-021-91767-2